Protein lipoylation via exogenous pathway in Bacillus subtilis (strain 168)

Class: Protein modification

Sub-pathway: protein N(6)-(lipoyl)lysine from lipoate
Step 1 of 2: Lipoate-protein ligase LplJ, gene lplJ (BSU10250), UniProt O07608, EC 6.3.1.20
  L-lysyl-[lipoyl-carrier protein] + (R)-lipoate + ATP = N(6)-[(R)-lipoyl]-L-lysyl-[lipoyl-carrier protein] + AMP + diphosphate + H(+) [RHEA:49288] PMID:21338420
  Location: Cytoplasm
  Evidence for the pathway: experimental (PMID:21338420)
Step 2 of 2: Lipoate-protein ligase LplJ, gene lplJ (BSU10250), UniProt O07608, EC 6.3.1.20
  L-lysyl-[lipoyl-carrier protein] + (R)-lipoate + ATP = N(6)-[(R)-lipoyl]-L-lysyl-[lipoyl-carrier protein] + AMP + diphosphate + H(+) [RHEA:49288] PMID:21338420
  Location: Cytoplasm
  Evidence for the pathway: experimental (PMID:21338420)
